Relations of Homo sapiens KRT37 in Comparative Toxicogenomics Database, through Pathway Commons
Gene-to-gene relations here were derived automatically, often by joining two papers through a shared chemical. They need not mean that one gene acts on the other.

KRT37 is affected by 2,3,7,8-tetrachlorodibenzodioxine [PMID 20106945, 21632981, 23152189]; Arsenic [PMID 32525701]; CGP 52608 [PMID 28238834]; Lactic Acid [PMID 30851411]; benzo[a]pyrene [PMID 21871943, 27901495]; calcitriol [PMID 16002434]; copper(II) sulfate [PMID 19549813]; sodium dodecyl sulfate [PMID 31734321]; tris(2-butoxyethyl) phosphate [PMID 29024780]; urethane [PMID 28818685].
KRT37 is in a complex with RORA.